2-deoxy-D-ribose 1-phosphate degradation in Halobacterium salinarum (strain ATCC 700922 / JCM 11081 / NRC-1) (Halobacterium halobium)

Class: Carbohydrate degradation

Sub-pathway: D-glyceraldehyde 3-phosphate and acetaldehyde from 2-deoxy-alpha-D-ribose 1-phosphate
Step 2 of 2: Deoxyribose-phosphate aldolase, gene deoC (VNG_1859G), UniProt Q9HP08, EC 4.1.2.4
  2-deoxy-D-ribose 5-phosphate = D-glyceraldehyde 3-phosphate + acetaldehyde [RHEA:12821]
  Location: Cytoplasm
  Function: Catalyzes a reversible aldol reaction between acetaldehyde and D-glyceraldehyde 3-phosphate to generate 2-deoxy-D-ribose 5-phosphate.
  Evidence for the pathway: by sequence model
